Pathway figure: Novel functions of MICAL proteins
Paper: MICALs in control of the cytoskeleton, exocytosis, and cell death. Yeping Zhou, et al. Cell Mol Life Sci. 2011 Dec;68(24):4033-4044. PMC3221843, F2

Caption: Novel functions of MICAL proteins. a Role of MICAL-1 in CRMP-2 (collapsin response mediator protein 2) phosphorylation during axon guidance. Stimulation of axons with Sema3A induces H2O2 production by MICAL-1. H2O2 oxidizes CRMP-2 to form a disulfide-linked homodimer. Oxidized CRMP-2 is then reduced by thioredoxin (TRX) and TRX forms a disulfide link with one molecule of CRMP-2. Formation of a complex between CRMP-2 and TRX promotes phosphorylation of CRMP-2 by GSK-3β resulting in growth cone collapse []. Npn neuropilin. b Role of MICAL-3 in vesicle docking and fusion. During vesicle docking, Rab8 interacts with LL5β/ELKS-positive sites in the plasma membrane through MICAL-3, which binds Rab8 and ELKS. Redox activity of MICAL-3 promotes MICAL-3 turnover and remodeling of the docking complex leading to vesicle fusion []. c Role of MICAL-1 in NDR kinase-mediated pro-apoptotic signaling. Pro-apoptotic signals such as TNF-α induce activation of NDR1 and NDR2 kinases through the RASSF1A-MST1 pathway. MST1 phosphorylates the C-terminal hydrophobic motif of NDR kinases leading to their activation and apoptosis. MICAL-1 competes with MST1 for binding to the C-terminal part of NDRs and thereby negatively regulates pro-apoptotic signaling through the MST1-NDR pathway. The signals that regulate MICAL-1 in this pathway are unknown []
